ITGA8 (Homo sapiens): relations recorded in Comparative Toxicogenomics Database
This database curates links between chemicals and genes. Its gene-to-gene pairs are inferred by rule, often only because both genes are linked to the same chemical, so the cited papers may not show a direct effect.

ITGA8 has its expression controlled by NOG [PMID 27188386].
ITGA8 is affected by 17beta-estradiol [PMID 20226447]; 2,3,7,8-tetrachlorodibenzodioxine [PMID 26377647, 34747641, 36370075]; 4,4'-sulfonyldiphenol [PMID 31601247]; Arsenic [PMID 25304211]; Lasiocarpine [PMID 32234424]; O-methyleugenol [PMID 32234424]; aflatoxin B1 [PMID 30157460, 32234424]; all-trans-retinoic acid [PMID 21934132]; arsenite(3-) [PMID 23974009]; benzo[a]pyrene [PMID 27901495, 30157460, 32234424]; benzo[a]pyrene diol epoxide I [PMID 20382639]; bisphenol A [PMID 27685785, 29275510, 30816183, 30951980, 32528016, 35479511 and 1 more]; dorsomorphin [PMID 27188386]; mercury dibromide [PMID 26272509, 27188386]; nickel atom [PMID 24768652, 25583101]; panobinostat [PMID 26272509, 27188386]; phenylmercury acetate [PMID 26272509, 27188386]; phenytoin [PMID 14741686]; progesterone [PMID 20226447]; silicon dioxide [PMID 23806026]; trichostatin A [PMID 24935251, 26272509, 27188386]; valproic acid [PMID 23179753, 24383497, 24896083, 26272509, 27188386, 28001369]; vorinostat [PMID 26272509, 27188386].